Glutathione Synthetase (glutathione synthetase, GSH2, UniProt Q08220)

Organism: Saccharomyces cerevisiae S288C
EC: 6.3.2.3

Reactions catalysed:
γ-Glutamylcysteine + Glycine + Adenosine triphosphate => Adenosine diphosphate + Phosphate + Hydrogen Ion + Glutathione